Reaction: PMF [side 1] + thiourea [side 1] = PMF [side 2] + thiourea [side 2]
Mass and charge balanced. Transport between compartments.

The same reaction in each source database:
- ModelSEED: H+ [outside] + Thiourea [outside] = H+ [inside] + Thiourea [inside]

Names: Thiourea transport via proton symport

Source identifiers: ModelSEED rxn12609
MetaNetX MNXR137118
